Caption: Physiology of GcgR signaling in response to circulating hepatic portal vein concentrations of Gcg. The threshold for in vivo activation of the GcgR-Gαs-cAMP signaling axis within the liver is reliant on a glucagon (or glucagon analogue) concentration of > 100 pM within the hepatic portal vein (HPV) system , . Pharmacological intervention and intensive exercise activate the hepatic GcgR-Gαs-cAMP system by increasing HPV ligand concentration to > 100 pM. Thus, cAMP-mediated signaling acts as the primary mechanism for an acute maximization of hepatic glucose output. However, contention exists as to whether non-acute stimuli of glucose output, such as increases in endogenous glucagon via short-term fasting and starvation, elevate hepatic glucose output via the Gαs-cAMP pathway or if an alternative Gαq-IP3 axis is involved.
Paper: The molecular pharmacology of glucagon agonists in diabetes and obesity. Aaron Novikoff, et al. Peptides. 2023 Jul;165:171003. PMC10265134, F1
Pathway figure: Molecular pharmacology of glucagon agonists in diabetes and obesity
